8-isoprostaglandin E2
Mus musculus, Comparative Toxicogenomics Database, MeSH C011987

Interactions in context:
- PTGER4 protein affects the susceptibility to 8-isoprostaglandin E2 (PMID 22565502)

Effects on cell and tissue processes:
- 8-isoprostaglandin E2 affects positive regulation of vasoconstriction, in Ductus Arteriosus (PMID 22565502)
- SQ 29548 inhibits the reaction [8-isoprostaglandin E2 affects positive regulation of vasoconstriction], in Ductus Arteriosus (PMID 22565502)
- 8-isoprostaglandin E2 affects vasodilation, in Ductus Arteriosus (PMID 22565502)
- PTGER4 protein affects the reaction [8-isoprostaglandin E2 affects vasodilation], in Ductus Arteriosus (PMID 22565502)
